Participants:
- a 2-acyl-6-[6-phosphoethanolamine-alpha-D-mannosyl-(1->2)-6-phosphoethanolamine-alpha-D-mannosyl-(1->6)-2-phosphoethanolamine-alpha-D-mannosyl-(1->4)-alpha-D-glucosaminyl]-1-(1-radyl,2-acyl-sn-glycero-3-phospho)-1D-myo-inositol [2-acyl-6-[6-phosphoethanolamine-α-D-mannosyl-(1→2)-6-phosphoethanolamine-α-D-mannosyl-(1→6)-2-phosphoethanolamine-α-D-mannosyl-(1→4)-α-D-glucosaminyl]-1-(1-radyl,2-acyl-sn-glycero-3-phospho)-1D-myo-inositol zwitterion]: CHEBI:144080; formula C41H75N4O41P4R3, charge 0; SMILES [1*]OC[C@@H](COP(=O)([O-])O[C@@H]1[C@H](OC([3*])=O)[C@H](O)[C@@H](O)[C@H](O)[C@H]1O[C@H]1O[C@H](CO)[C@@H](O[C@H]2O[C@H](CO[C@H]3O[C@H](COP(=O)([O-])OCC[NH3+])[C@@H](O)[C@H](O)[C@@H]3O[C@H]3O[C@H](COP(=O)([O-])OCC[NH3+])[C@@H](O)[C@H](O)[C@@H]3O)[C@@H](O)[C@H](O)[C@@H]2OP(=O)([O-])OCC[NH3+])[C@H](O)[C@H]1[NH3+])OC([2*])=O
- [protein]-C-terminal L-amino acid: GENERIC:17349; reactive part C-terminal proteinogenic amino-acid residue (CHEBI:90782)
- [protein]-C-terminal carboxyl phosphoethanolamide-GPI(H8): GENERIC:20182; reactive part a 2-acyl-6-[amino acid carboxyl end amidated-6-phosphoethanolamine-alpha-D-mannosyl-(1->2)-6-phosphoethanolamine-alpha-D-mannosyl-(1->6)-2-phosphoethanolamine-alpha-D-mannosyl-(1->4)-alpha-D-glucosaminyl]-1-(1-radyl,2-acyl-sn-glycero-3-phospho)-1D-myo-inositol residue (CHEBI:233233)
- H2O [water]: CHEBI:15377; formula H2O, charge 0; SMILES O
Reaction SMILES (left to right): [1*]OC[C@@H](COP(=O)([O-])O[C@@H]1[C@H](OC([3*])=O)[C@H](O)[C@@H](O)[C@H](O)[C@H]1O[C@H]1O[C@H](CO)[C@@H](O[C@H]2O[C@H](CO[C@H]3O[C@H](COP(=O)([O-])OCC[NH3+])[C@@H](O)[C@H](O)[C@@H]3O[C@H]3O[C@H](COP(=O)([O-])OCC[NH3+])[C@@H](O)[C@H](O)[C@@H]3O)[C@@H](O)[C@H](O)[C@@H]2OP(=O)([O-])OCC[NH3+])[C@H](O)[C@H]1[NH3+])OC([2*])=O.*N[C@@H](*)C(=O)[O-]>>*N[C@@H]([4*])C(=O)NCCOP(=O)([O-])OC[C@H]1O[C@H](O[C@@H]2[C@@H](OC[C@H]3O[C@H](O[C@H]4[C@H](O)[C@@H]([NH3+])[C@@H](O[C@@H]5[C@@H](O)[C@H](O)[C@@H](O)[C@@H](OC([3*])=O)[C@H]5OP(=O)([O-])OC[C@H](CO[1*])OC([2*])=O)O[C@@H]4CO)[C@@H](OP(=O)([O-])OCC[NH3+])[C@@H](O)[C@@H]3O)O[C@H](COP(=O)([O-])OCC[NH3+])[C@@H](O)[C@@H]2O)[C@@H](O)[C@@H](O)[C@@H]1O.[H]O[H]
Status: preliminary, chemically balanced.

Enzymes curated in Swiss-Prot (5 proteins, 5 organisms):
- Bos taurus (Bovine): PIGK, GPI-anchor transamidase (Q3MHZ7; physiological direction left-to-right; by similarity)
- Homo sapiens (Human): PIGK, GPI-anchor transamidase (Q92643; physiological direction left-to-right; curator inference; PMID:35165458, PMID:35551457, PMID:37684232)
- Mus musculus (Mouse): Pigk, GPI-anchor transamidase (Q9CXY9; physiological direction left-to-right; by similarity)
- Pongo abelii (Sumatran orangutan) (Pongo pygmaeus abelii): PIGK, GPI-anchor transamidase (Q5R6L8; physiological direction left-to-right; by similarity)
- Sus scrofa (Pig): PIGK, GPI-anchor transamidase (Q4KRV1; physiological direction left-to-right; by similarity)

Literature: PMID:10793132, PMID:37684232, PMID:12802054

These participants make up RHEA:60544: a 2-acyl-6-[6-phosphoethanolamine-alpha-D-mannosyl-(1->2)-6-phosphoethanolamine-alpha-D-mannosyl-(1->6)-2-phosphoethanolamine-alpha-D-mannosyl-(1->4)-alpha-D-glucosaminyl]-1-(1-radyl,2-acyl-sn-glycero-3-phospho)-1D-myo-inositol + [protein]-C-terminal L-amino acid = [protein]-C-terminal carboxyl phosphoethanolamide-GPI(H8) + H2O
Comment: Indirect evidence based on complementation studies.
